An enzyme

## Reactions in KEGG
  (3R)-Atrochrysone-2-carbonyl-[acyl-carrier protein] + H2O <=> (3R)-Atrochrysone-2-carboxylate + Acyl-carrier protein (R13621)

The enzyme described above: atrochrysone-2-carbonyl-[acyl-carrier protein] thioesterase
EC 3.1.2.34
Also called: TpcB; ACTE; atrochrysone carboxylate thioesterase

## Orthologs
  atrochrysone-2-carbonyl-[acyl-carrier protein] thioesterase (TPCB, ACTE, K28742)
  6-hydroxymusizin-2-carbonyl-ACP/atrochrysone-2-carbonyl-ACP synthase/thioesterase (CoPKS, CrPKS, K28740)
